mmgABCDE-yqiQ
Bacillus subtilis 168, DBTBS 4.1

Genes; Synonyms; Direction; Genome position; function, COG ID and conserved groups, where given
mmgA; yqiL; -; 2512861..2514042; COG0183I; mmgA-BAC
mmgB; yqiM; -; 2511973..2512836; COG1250I
mmgC; yqiN; -; 2510806..2511945; COG1960I; x0817-BAC x0941-BAC
mmgD; yqiO; -; 2509654..2510772; COG0372C; mmgD-BAC
mmgE; yqiP; -; 2508221..2509639; COG2079R; mmgE-BAC-1 mmgE-BAC-2
yqiQ; -; 2506490..2507395; yqiQ-BAC
Operon evidence: lacZ transcriptional fusion; Northern blotting
Reference: Bryan EM, et al. (1996), Eichenberger P, et al. (2003), BSORF
Comments: The transcriptional fusion shows that the operon includes mmgE, but does not exclude the possibility that genes further downstream are also part of the operon. The Northern blotting results in BSORF show a mmgABCDE-yqiQ transcript, which agrees with the predicted transcriptional terminators.
Binding factor
Regulation; Location; Absolute position; Binding seq.(cis-element); Experimental evidence
CcpA; Negative; +15:+28; 2514065..2514078; TGTAAGCGCTGTCT
Bryan EM, et al. (1996): SDM DB
SigE; Promoter; -39:+4; 2514089..2514131; TCATTCATTCATGCCCGTTTCAAAGCATACATTCATAGAAGAC
Bryan EM, et al. (1996): RG OV PE
Terminator sequence; Absolute position; Position from stop codon; Free energy [kcal/mol]
Downstream of
AAAAAGCCGGAGCATTCTCCGGCTTTTTTTCAGCTATC >>>>>>> <<<<<<<
yqiQ
